Pathway: L-lysine biosynthesis via DAP pathway
Organism: Nocardia farcinica (strain IFM 10152)

Class: Amino-acid biosynthesis

Sub-pathway: (S)-tetrahydrodipicolinate from L-aspartate
Step 4 of 4: 4-hydroxy-tetrahydrodipicolinate reductase, gene dapB (NFA_38810), UniProt Q5YSW2, EC 1.17.1.8
  (S)-2,3,4,5-tetrahydrodipicolinate + NAD(+) + H2O = (2S,4S)-4-hydroxy-2,3,4,5-tetrahydrodipicolinate + NADH + H(+) [RHEA:35323]
  (S)-2,3,4,5-tetrahydrodipicolinate + NADP(+) + H2O = (2S,4S)-4-hydroxy-2,3,4,5-tetrahydrodipicolinate + NADPH + H(+) [RHEA:35331]
  Location: Cytoplasm
  Function: Catalyzes the conversion of 4-hydroxy-tetrahydrodipicolinate (HTPA) to tetrahydrodipicolinate.
  Evidence for the pathway: by sequence model
